HNRNPA1: innate immunity interactions
Curated in InnateDB. Organism: Homo sapiens.

- APP physically associates with HNRNPA1 (physical association). protein array, PMID 21832049
- APP physically associates with HNRPA1 (physical association). protein array, PMID 21832049
- EEB physically associates with HNRNPA1 (physical association). anti bait coimmunoprecipitation, epithelial cell, prostate gland, PMID 24457600
- HNRNPA1 physically associates with IL6 promoter (physical association; IL6 DNA). chromatin immunoprecipitation assay, epithelial cell, cervical cancer cell line, PMID 23985572
- RNF2 (RING1B) physically associates with HNRNPA1 (physical association). anti bait coimmunoprecipitation, epithelial cell, prostate gland, PMID 24457600
- TNFRSF10B (TRAIL-R2) physically associates with HNRNPA1 (physical association). coimmunoprecipitation, pancreatic ductal cell, pancreatic adenocarcinoma cell line, PMID 24120475
- TNFRSF10B (TRAIL-R2) physically associates with microprocessor complex (DROSHA, DGCR8) and accessory proteins DDX5, ILF2, ILF3, and hnRNPA1 (complex assembly). coimmunoprecipitation, epithelial cell, carcinoma cell, PMID 24120475
- TNFRSF10B (TRAIL-R2) physically associates with microprocessor complex (DROSHA, DGCR8) and accessory proteins DDX5, ILF2, ILF3, and hnRNPA1 (complex assembly). confocal microscopy, epithelial cell, carcinoma cell line, PMID 24120475